Organism: Homo sapiens

Complexes listed under this subunit:
- [this subunit] x2 [PDB; PDB:1et1, PDB:8t5f]

Subunit: PTH